Working model of the C
Glucose Sensing Network in Candida albicans: a Sweet Spot for Fungal Morphogenesis  . Jeffrey Sabina, et al. Eukaryot Cell. 2009 Sep;8(9):1314-1320. PMC2747818, F1

A working model of the C. albicans glucose-sensing network. Three independent yet interconnected signal transduction cascades are triggered by glucose in C. albicans to produce a coordinated response. The asterisks indicate mechanisms inferred from work with S. cerevisiae. Glucose is indicated by blue hexagons, galactose by a gray hexagon, and sucrose by a disaccharide (linked hexagon and pentagon). Components and processes activated in the presence of glucose are shown in black, while those that are inactivated by glucose are shown in gray. Kinases are indicated as stars. The red lines indicate repression, and the green lines indicate activation; certain genes are derepressed by low levels of glucose but repressed under high-glucose conditions. The SRR pathway (center) is as follows. Hgt4 senses extracellular glucose or galactose, which initiates Yck2-mediated phosphorylation, and SCFGrr1-mediated ubiquitylation, of the transcriptional corepressor Std1, resulting in its degradation (, ). Cellular depletion of Std1 is followed by phosphorylation of the Rgt1 transcriptional repressor by PKA, rendering it inactive (). Expression of Rgt1 target genes, including those involved in alternative respiration, fermentation, and glucose repression, and the HGT genes for hexose import, is derepressed (, , ). The glucose repression pathway (left) is as follows. Upon hexose influx through the Hgt transporters, intracellular glucose is phosphorylated to glucose-6-phosphate, primarily through the action of the hexokinase Hxk2 (). Subsequent glycolysis raises cellular ATP levels, and under conditions of glucose abundance (>0.2% for C. albicans), this instigates the dephosphorylation/inactivation of the Snf1 kinase through the action of the Reg1/Glc7 phosphatase complex (, , ). The absence of Snf1 activity enables the Mig1/Mig2 transcriptional repressors to mediate the repression of genes required for the use of alternative (nonfermentable) carbon sources, genes involved in the adenylate cyclase pathway, and high-affinity HGT genes needed only when glucose is scarce (, , , ). The adenylate cyclase pathway (right) is as follows. Either activated Gpr1/Gpa2-GTP (, , ) or activated Ras1-GTP () (or both) stimulates the Cyr1/Cdc35 adenylate cyclase through mechanisms that appear to require intracellular phosphorylated glucose (). The noncanonical Gβ protein Asc1 antagonizes the Gpr1 branch of this pathway (). Activated Cyr1/Cdc35 requires the cyclase-associated protein Cap1 to generate cAMP from ATP (, ), and the cellular abundance of cAMP is downregulated mainly through the action of the phosphodiesterase Pde2 (, ). Increased cAMP levels inactivate the Bcy1 inhibitory subunit of PKA (). Once activated, PKA phosphorylates the Efg1 transcription factor (), which functions as an activator for hypha-specific genes and for genes that promote virulence (, ) but also acts as a feedback repressor for EFG1 ().

Automatic matches of the figure's words to Homo sapiens gene names (unchecked): PRKACG, MFAP1, SRR, PRKACA, PRKACB, PRKAR2B, PRKAR1A, PRKAR1B, PRKAR2A, RFTN1
